Compound: 3-Butyn-1-ol
KEGG compound C06146

[Properties]
* Formula: C4H6O
* Exact mass: 70.0419
* Mol weight: 70.09

[Reactions]
* 3-Butyn-1-al + PQQH2 <=> 3-Butyn-1-ol + PQQ (R05121)

[Pathways]
* Butanoate metabolism (map00650)

[Cross-references]
* CAS: 927-74-2
* PubChem: 8402
* ChEBI: 27444
* J-GLOBAL: J1.744B
